EC 3.2.1.155: xyloglucan-specific endo-processive beta-1,4-glucanase

Reaction catalysed:
- Hydrolysis of (1->4)-D-glucosidic linkages in xyloglucans so as to successively remove oligosaccharides from the newly-formed chain end after endo-initiation on a polymer molecule
Other names: [(1->6)-alpha-D-xylo]-(1->4)-beta-D-glucan exo-glucohydrolase; xyloglucan-specific exo-beta-1,4-glucanase
Comments:
- The enzyme removes branched oligosaccharides, containing preferentially four glucoside residues in the main chain, from xyloglucan molecules in a processive manner after the initial endo-type attack on a polysaccharide.
- Hydrolysis occurs at either the unsubstituted D-glucopyranose residue in the main backbone and/or the D-glucopyranose residue bearing a xylosyl group.
- The enzyme does not display activity, or shows very low activity, toward other beta-D-glucans.
- Formerly EC 3.2.1.160.
Class: Hydrolases (EC 3.-.-.-) > Glycosylases (EC 3.2.-.-) > Glycosidases, i.e. enzymes hydrolyzing O- and S-glycosyl compounds (EC 3.2.1.-)

Swiss-Prot proteins (1 in 1 organisms):
- Trichoderma reesei (strain QM6a) (Filamentous fungus) (Hypocrea jecorina): cel74a (Q7Z9M8)
